Mitochondrial tRNA-specific 2-thiouridylase 1 (gene TRMU, UniProt O75648, HMDBP00409, locus 22q13); also called MTO2 homolog

Organism: Homo sapiens
Type: enzyme
EC: 2.8.1.14
Location: Mitochondrion
General function: Involved in transferase activity
Specific function: Catalyzes the 2-thiolation of uridine at the wobble position (U34) of mitochondrial tRNA(Lys), tRNA(Glu) and tRNA(Gln). Required for the formation of 5-taurinomethyl-2- thiouridine (tm5s2U) of mitochondrial tRNA(Lys), tRNA(Glu), and tRNA(Gln) at the wobble position. ATP is required to activate the C2 atom of the wobble base
Domains: tRNA_Me_trans (PF03054)

Associated metabolites:
S-Adenosylhomocysteine; S-Adenosylmethionine

Gene Ontology:
Component: cytoplasm; intracellular part; cell part
Function: catalytic activity; transferase activity
Process: macromolecule metabolic process; rna metabolic process; trna processing; trna metabolic process; metabolic process; ncrna metabolic process; cellular macromolecule metabolic process

References:
PMID 14702039, PMID 15489334, PMID 10591208, PMID 15461802, PMID 16513084, PMID 15509579, PMID 15944150, PMID 16826519, PMID 19732863